# BUB3 (BUB3 mitotic checkpoint protein)

Organism: Homo sapiens
Source: PhosphoSitePlus regulatory sites

Modified sites with a known effect (4):
- S19 phosphorylation: PPEDGISsVKFSPNT | domain WD40 | process: apoptosis, induced | note: caspase-independent mitotic death (CIMD) | PMID 20057499
- S135 phosphorylation: PCNAGTFsQPEKVYT | function: molecular association, regulation; ubiquitination; phosphorylation; enzymatic activity, induced | process: cell cycle regulation; DNA repair, induced; carcinogenesis, inhibited; chromatin organization, altered; transcription, altered | protein binding: DNAPK (induced); ZNF207 (disrupted); CDC20 (induced); APC (induced); BUB1 (induced); Ku80 (induced); Ku70 (induced) | note: inhibits cyclin B1 ubiquitination, induces H2A phosphorylation | PMID 35085551
- Y207 phosphorylation: EGRVAVEyLDPSPEV | function: molecular association, regulation; intracellular localization | process: cell cycle regulation; carcinogenesis, induced; cell growth, induced; apoptosis, inhibited; cytoskeletal reorganization | protein binding: CASC5 (induced) | PMID 24316223
- S211 phosphorylation: AVEYLDPsPEVQKKK | function: molecular association, regulation | process: carcinogenesis, inhibited; apoptosis, induced; transcription, inhibited | protein binding: DMAP1 (induced) | other binding: DNA (induced) | note: Blocks mitotic arrest | PMID 30553276

Protein type: Cell cycle regulation
UniProt: O43684
